# mmu-miR-298-5p

Organism: Mus musculus
Source: miRTarBase
Content: experimentally tested microRNA to target interactions; genes are those of the organism named

Repressed targets with strong evidence (5):
- Bace1 (beta-site APP cleaving enzyme 1): Luciferase reporter assay, Northern blot, EMSA (site UGAAGCUUCAGCCCUGACCCUCUGCC, UGAAGCUUCAGCCCUGACCAGAUUAC); PMID 18986979
- Igf1r (insulin-like growth factor I receptor): Western blot; PMID 23360399
- Siah2 (siah E3 ubiquitin protein ligase 2): Immunohistochemistry, Luciferase reporter assay, qRT-PCR (site GCUCUUGACAGAUCGCUCAGGGC); PMID 21247879
- Tnf (tumor necrosis factor): Immunohistochemistry, Luciferase reporter assay, qRT-PCR (site GAAAGGGGAUUAUGGCUCAGGGU); Immunohistochemistry, Luciferase reporter assay, qRT-PCR, Other, Western blot; PMID 21247879, 23360399
- Vdr (vitamin D (1,25-dihydroxyvitamin D3) receptor): Immunoblot, Luciferase reporter assay (site UGGAGUUCAGCUCCUCCUCUGCC); PMID 19581388

Tested and not found to be a functional target (1):
- Bace2 (beta-site APP-cleaving enzyme 2): Luciferase reporter assay; PMID 18986979

Weak evidence from HITS-CLIP, PMID 21258322 (208):
Ca8, Zfp612, Airim, Rbfox2, Rnd1, Stxbp5l, Thap2, Nrcam, Sppl2a, Hnrnpc, Cep72, Oxsm, Zfp446, Efr3b, Hacd3, Dync1li1, Pdxk, Exoc8, Rheb, Ptp4a3, Osbpl8, Fstl5, Syt15, Galnt13, Limd2,
Hsd17b7, Akap8, Svopl, 4930519G04Rik, Noc4l, Zfp780b, Dqx1, Mzt1, Zfp830, Tbl1xr1, Trub1, Paxip1, Ces1g, Dzip1l, Decr2, Gls, Ajuba, Ccdc116, Tapbp, Sgk3, Senp5, 2010315B03Rik, Agl, Slc28a3, Mcm5,
Cnnm3, Cdk7, Pnpla3, Zfp874b, Trim36, Cdan1, Cdr2l, Tmx4, Dync1li2, Slc60a1, Slc25a51, Acot2, Tmem44, Ldlrad2, Rrp1b, Gk5, Lrrc58, Med18, Rigi, Prdm9, Zfp26, Gpr157, Tnfrsf26, Trmt10a, Tubb5,
Slc25a42, Dnajc18, Polr3gl, Ccdc127, Lpar3, Cwc25, Smad9, Smco1, Fitm2, Gdpgp1, Homer2, Ggcx, Knop1, Piwil1, Syt12, Elovl7, Prr23a3, Rbms2, Gal3st3, Kif15, Kcnk6, Zfp382, Zdhhc3, Xkr8, Isg20l2,
Ppm1k, Mga, Nop16, Acer1, Rbm11, Cdnf, Adat1, Luc7l2, Fnip2, Zfp558, Gnl3l, Zfp365, Mrpl35, Nploc4, Abcc9, Plin3, Cd93, Ift56, Slc11a2, Fbxo43, Dnase2a, Cds2, A430033K04Rik, 2810021J22Rik, Epb42,
Tbx20, Nkiras1, Ttc23, Dynll1, Dffb, Tmem263, Polr2l, Mkrn2os, Ercc6, Commd8, Spib, Clns1a, Sgms2, Nol10, Zbtb8b, B4galnt2, Tigd3, Mdc1, Polr1b, Pin1, Zfp933, Rmi2, Cd2bp2, Zmat3, Slc15a1,
Mtcl2, Birc5, Exosc4, Zfp444, Tspan31, Npat, Mbd4, Chml, Aco1, Afap1, Mapre1, Ddhd2, Vamp3, Ripor2, Gje1, Man2a2, Ufd1, Cts8, Glt8d1, Git2, Zfp385c, Helb, Pde4c, Rab39a, Kalrn,
BC024139, Ccdc157, Psmb11, Mmachc, Cbln3, Gata5, Pctp, Zfp459, Ptk6, Arhgap19, Tln2, Slc2a4, Siral2, Btn2a2, Ttll1, Crkl, Apod, Tspan13, Supt7l, Rac2, Zfp113, Rbm34, Sco1, Azi2, Fadd,
Dis3l, Ttc19, C5ar2, Ranbp3l, Ncf2, Tgm3, Rasl12, Bpnt1

Weak evidence from HITS-CLIP, PMID 23142080 (3):
- Mmp8 (matrix metallopeptidase 8)
- Nos3 (nitric oxide synthase 3, endothelial cell)
- Tfb2m (transcription factor B2, mitochondrial)

Weak evidence from HITS-CLIP, PMID 23597149 (3):
Cacna2d2, Alkbh5, Cep170b

Weak evidence from HITS-CLIP, PMID 25083871 (16):
- Plau (plasminogen activator, urokinase)
- Xpr1 (xenotropic and polytropic retrovirus receptor 1)
- Tnfrsf10b (tumor necrosis factor receptor superfamily, member 10b)
- Sfxn2 (sideroflexin 2)
- Gngt1 (guanine nucleotide binding protein (G protein), gamma transducing activity polypeptide 1)
- Nmrk2 (nicotinamide riboside kinase 2)
- Mrpl57 (mitochondrial ribosomal protein L57)
- Slc3a2 (solute carrier family 3 (activators of dibasic and neutral amino acid transport), member 2)
- Hmgb2 (high mobility group box 2)
- Cbfa2t2 (CBFA2/RUNX1 translocation partner 2)
- Pfas (phosphoribosylformylglycinamidine synthase (FGAR amidotransferase))
- Ostf1 (osteoclast stimulating factor 1)
- Rab11b (RAB11B, member RAS oncogene family)
- Scn2b (sodium channel, voltage-gated, type II, beta)
- Mrpl40 (mitochondrial ribosomal protein L40)
- Neu3 (neuraminidase 3)
